Model: AQ-mediated HIF-1 signaling
Pseudomonas aeruginosa Alkyl Quinolones Repress Hypoxia-Inducible Factor 1 (HIF-1) Signaling through HIF-1α Degradation. Claire Legendre, et al. Infect Immun. 2012 Nov;80(11):3985-3992. PMC3486049, F5

Model: AQ-mediated HIF-1 signaling. Under normal levels of oxygen (normoxia), HIF-1α protein subunit is constitutively synthesized by the cells but quickly degraded through the PHD/26S proteasomal degradation pathway. Reduced oxygen levels (hypoxia) lead to the inhibition of the PHD enzymes that prevent HIF-1α degradation, leading to accumulation of HIF-1α. Upon infection, P. aeruginosa produces an arsenal of molecules involved in its pathogenicity, including the 2-alkyl-4-quinolone (AQ) signaling molecules. Here, we have shown that AQs lead to the degradation of the HIF-1α protein through the 26S proteasome machinery (1), which in turn lead to the suppression of induction of the hexokinase II (HKII) under hypoxia (2).

Automatic matches of the figure's words to Homo sapiens gene names (unchecked): SETD2, HK2, HIF1A
